pyrrolidine dithiocarbamic acid
Bos taurus, Comparative Toxicogenomics Database, MeSH C020972

Interactions in context:
- pyrrolidine dithiocarbamic acid inhibits the reaction [lipopolysaccharide, E coli O55-B5 results in increased expression of HDAC2 protein] (PMID 32770857)

Effects on cell and tissue processes:
- pyrrolidine dithiocarbamic acid inhibits the reaction [lipopolysaccharide, E coli O55-B5 results in decreased histone acetyltransferase activity], in Mammary Glands, Animal, Epithelial Cells, Cells, Cultured (PMID 32770857)
- pyrrolidine dithiocarbamic acid inhibits the reaction [lipopolysaccharide, E coli O55-B5 results in increased histone deacetylase activity], in Mammary Glands, Animal, Epithelial Cells, Cells, Cultured (PMID 32770857)
